1,4-dimethylbenzene degradation to 4-methylbenzoate (MetaCyc pathway)

4 reactions in ModelSEED biochemistry, ordered through shared intermediates.

1. NADH + O2 + H+ + p-Xylene => H2O + NAD + 4-Tolylcarbinol
  R05288, rxn03600; EC 1.14.15.-
2. NAD + 4-Tolylcarbinol <=> NADH + H+ + p-Tolualdehyde
  4-Methylbenzyl alcohol:NAD+ oxidoreductase, rxn03594; EC 1.1.1.90; dG'0 6.9 +/- 0.3 kcal/mol (eQuilibrator)
3. H2O + NAD + p-Tolualdehyde => NADH + 2 H+ + Toluate
  RXN-8582.c, rxn12782; EC 1.2.1.28, 1.2.1.7; dG'0 -8.6 +/- 0.4 kcal/mol (eQuilibrator)
4. O2 + 2 H+ + p-Xylene + 2 Reduced-ferredoxins <=> H2O + 4-Tolylcarbinol + 2 Oxidized-ferredoxins
  unnamed reaction, rxn47781

Classes: Dimethylbenzene Degradation; Aromatic Compound Degradation; Degradation/Utilization/Assimilation